Heme A biosynthesis in Rickettsia conorii (strain ATCC VR-613 / Malish 7)

Class: Porphyrin-containing compound metabolism

Sub-pathway: heme A from heme O
Step 1 of 1: Heme A synthase, gene ctaA (RC0343), UniProt Q92IS7, EC 1.17.99.9
  Fe(II)-heme o + 2 A + H2O => Fe(II)-heme a + 2 AH2 [RHEA:63388]
  Cofactors: heme b
  Location: Cell membrane; Multi-pass membrane protein
  Function: Catalyzes the conversion of heme O to heme A by two successive hydroxylations of the methyl group at C8. The first hydroxylation forms heme I, the second hydroxylation results in an unstable dihydroxymethyl group, which spontaneously dehydrates, resulting in the formyl group of heme A.
  Evidence for the pathway: by sequence model
